Scheme reflecting the role of folate metabolism in redox homeostasis in plants
Folates in Plants: Research Advances and Progress in Crop Biofortification. Vera Gorelova, et al. Front Chem. 2017;5:21. PMC5372827, F7

Scheme reflecting the role of folate metabolism in redox homeostasis in plants. The folate pathway possibly contributes to production of NADPH that is used to detoxify ROS. Additionally, 5-CH3-THF takes part in the conversion of Hcy into Met, thereby preventing ROS production. Green areas represent pathways contributing to NADPH production, blue areas show pathways consuming NADPH, biosynthetic processes and ROS removal. THF, tetrahydrofolate; 5-CH3-THF, 5-methyltetrahydrofolate; 5,10-CH2-THF, 5,10-methylenetetrahydrofolate; 10-CHO-THF, 10-formyltetrahydrofolate.

Text mining of the figure suggests these Homo sapiens genes: SHMT1, MTHFR, SLTM, MTHFD1
